# C1y-C5x:N1a+*-*+O5x:C1x+C1y-C1x+C1y
KEGG reaction class RC01514 (atom-type changes at the reaction centre, the different atoms and the matched atoms)

Substrate-product pairs
* UDP-L-Ara4N / UDP-L-Ara4O
* 2-Deoxy-scyllo-inosose / 2-Deoxy-scyllo-inosamine
* dTDP-3-oxo-4,6-dideoxy-D-glucose / dTDP-3-amino-3,4,6-trideoxy-D-glucose
* 2-Deoxystreptamine / 3-Amino-2,3-dideoxy-scyllo-inosose
* dTDP-4-oxo-2,3,6-trideoxy-D-glucose / dTDP-4-amino-2,3,4,6-tetradeoxy-D-glucose
* Validamine 7-phosphate / Validone 7-phosphate
* dTDP-4-oxo-2-deoxy-beta-L-xylose / dTDP-4-amino-2,4-dideoxy-beta-L-xylose
* dTDP-3-oxo-2,6-dideoxy-D-glucose / dTDP-2,6-dideoxy-D-kanosamine

Reactions
* UDP-L-Ara4O + L-Glutamate <=> UDP-L-Ara4N + 2-Oxoglutarate (R07659)
* 2-Deoxy-scyllo-inosose + L-Glutamine <=> 2-Deoxy-scyllo-inosamine + 2-Oxoglutaramate (R08890)
* dTDP-3-oxo-4,6-dideoxy-D-glucose + L-Glutamate <=> dTDP-3-amino-3,4,6-trideoxy-D-glucose + 2-Oxoglutarate (R06426)
* 3-Amino-2,3-dideoxy-scyllo-inosose + L-Glutamine <=> 2-Deoxystreptamine + 2-Oxoglutaramate (R08891)
* dTDP-4-oxo-2,3,6-trideoxy-D-glucose + L-Glutamate <=> dTDP-4-amino-2,3,4,6-tetradeoxy-D-glucose + 2-Oxoglutarate (R08931)
* Validone 7-phosphate <=> Validamine 7-phosphate (R11238)
* dTDP-4-amino-2,4-dideoxy-beta-L-xylose + 2-Oxoglutarate <=> dTDP-4-oxo-2-deoxy-beta-L-xylose + L-Glutamate (R11475)
* dTDP-3-oxo-2,6-dideoxy-D-glucose <=> dTDP-2,6-dideoxy-D-kanosamine (R08928)

Pathways
* Polyketide sugar unit biosynthesis (rn00523)
* Neomycin, kanamycin and gentamicin biosynthesis (rn00524)
* Acarbose and validamycin biosynthesis (rn00525)
* Biosynthesis of various nucleotide sugars (rn00541)
* Metabolic pathways (rn01100)
* Biosynthesis of secondary metabolites (rn01110)
* Biosynthesis of nucleotide sugars (rn01250)

Orthologs
* UDP-4-amino-4-deoxy-L-arabinose-oxoglutarate aminotransferase [EC:2.6.1.87] (K07806)
* dTDP-3-amino-3,4,6-trideoxy-alpha-D-glucose transaminase [EC:2.6.1.106] (K13310)
* dTDP-4-dehydro-2,3,6-trideoxy-D-glucose 4-aminotransferase [EC:2.6.1.110] (K13329)
* L-glutamine:2-deoxy-scyllo-inosose/3-amino-2,3-dideoxy-scyllo-inosose aminotransferase [EC:2.6.1.100 2.6.1.101] (K13547)
* dTDP-3-amino-2,3,6-trideoxy-4-keto-D-glucose/dTDP-3-amino-3,4,6-trideoxy-alpha-D-glucose/dTDP-2,6-dideoxy-D-kanosamine transaminase [EC:2.6.1.- 2.6.1.106] (K16436)
* validone 7-phosphate aminotransferase [EC:2.6.1.-] (K20435)
* dTDP-4-amino-4,6-dideoxy-D-glucose/dTDP-4-amino-2,4-dideoxy-beta-L-xylose transaminase [EC:2.6.1.33 2.6.1.-] (K21328)
